Reaction: NADP(+) = NADPH
Not balanced or not checked.

The same reaction in each source database:
- ModelSEED: NADPH = NADP + H+
- ModelSEED: NADP + H+ = NADPH

Names: Model-specific reaction, used to affect NADPH levels by converting NADP+ to NADPH; FNADPH; NADP and NADPH exchange

Source identifiers: ModelSEED rxn12951, ModelSEED rxn14430
MetaNetX MNXR137233
